Organism: Homo sapiens

Complexes listed under this subunit:
[this subunit] x2, LIMK1 x2 [PDB; PDB:5l6w, PDB:5hvk]
HT_DM_Cluster333: [this subunit], DSTN, MYORG, CFL2 [Compleat; PMID 22036573]

Subunit: CFL1